A KEGG ortholog group

Functional classification:
  KEGG Orthology (KO) > Brite Hierarchies > Protein families: metabolism > Peptidases
  Enzymes > 3. Hydrolases > 3.4  Acting on peptide bonds (peptidases) > 3.4.21  Serine endopeptidases > 3.4.21.-
  Peptidases > Serine Peptidases > Family S1: chymotrypsin family

This ortholog is transmembrane protease serine 9.
KEGG ortholog K09640
Symbol: TMPRSS9
EC: 3.4.21.-

Genes in model organisms:
  Homo sapiens (human): TMPRSS9
  Mus musculus (house mouse): Tmprss9
  Rattus norvegicus (rat): Tmprss9
  Danio rerio (zebrafish): tmprss9

References:
  Aragam N et al. TMPRSS9 and GRIN2B are associated with neuroticism: a genome-wide association study in a European sample. J Mol Neurosci 50:250-6 (2013) doi:10.1007/s12031-012-9931-1
